Curated chemical-gene interactions, Comparative Toxicogenomics Database
Organism: organism not stated

The compound results in increased activity of protein:
- CNR1, CNR2 (PMID 30280499)

Compound: N-(1-amino-3-methyl-1-oxobutan-2-yl)-1-pentyl-1H-indazole-3-carboxamide (MeSH C000599671)
